Cofactor biosynthesis: Folate biosynthesis in Phaeodactylum tricornutum CCAP 1055/1
Subsystem of iLB1027_lipid, a genome-scale metabolic model of Phaeodactylum tricornutum CCAP 1055/1. It holds 27 reactions and 21 genes.

- H+ + 5,10-Methylenetetrahydrofolate + NADH -> 5-Methyltetrahydrofolate + NAD+ in the cytosol. 5,10-methylenetetrahydrofolate reductase (NADH) (EC 1.5.1.20), encoded by PHATRDRAFT_28431 or PHATRDRAFT_30471.
- 5-Methyltetrahydrofolate + 2 ATP + 2 L-Glutamate -> 2 ADP + 2 H+ + 5 Methyltetrahydropteroyltri L glutamate C25H36N8O12 + 2 Phosphate in the cytosol. 5-methyltetrahydropteroyltri-l-glutamate synthase, encoded by PHATRDRAFT_48414.
- H+ + 5,10-Methylenetetrahydrofolate + NADPH -> 5-Methyltetrahydrofolate + NADP+ in the cytosol. 5, 10 methylenetetrahydrofolate reductase NADPH (EC 1.5.1.20), encoded by PHATRDRAFT_28431 or PHATRDRAFT_30471.
- Folate + H+ + NADH -> 7,8-Dihydrofolate + NAD+ in the cytosol. Dihydrofolate:NAD+ oxidoreductase (EC 1.5.1.3), encoded by PHATRDRAFT_1690 or PHATRDRAFT_2087.
- 7,8-Dihydrofolate + H+ + NADPH -> NADP+ + 5,6,7,8-Tetrahydrofolate in the cytosol. Dihydrofolate reductase (EC 1.5.1.3), encoded by PHATRDRAFT_12107 [Phatr3_EG02044] or PHATRDRAFT_1690 or PHATRDRAFT_2087.
- ATP + Formate + 5,6,7,8-Tetrahydrofolate -> 10-Formyltetrahydrofolate + ADP + Phosphate in the cytosol. Formate-tetrahydrofolate ligase (EC 6.3.4.3), encoded by FTHFS [PHATRDRAFT_49229].
- 10-Formyltetrahydrofolate + H2O -> Formate + H+ + 5,6,7,8-Tetrahydrofolate in the cytosol. Formyltetrahydrofolate deformylase (EC 3.5.1.10), encoded by PHATRDRAFT_44906 or PHATRDRAFT_12031.
- H2O + 5,10-Methenyltetrahydrofolate <-> 10-Formyltetrahydrofolate + H+ in the cytosol. Methenyltetrahydrofolate cyclohydrolase (EC 3.5.4.9, 1.5.1.15), encoded by PHATRDRAFT_23623 [Phatr3_EG02584].
- 7,8-Dihydrofolate + H+ + NADH -> NAD+ + 5,6,7,8-Tetrahydrofolate in the cytosol. Dihydrofolate reductase (NAD+) (EC 1.5.1.3), encoded by PHATRDRAFT_1690 or PHATRDRAFT_2087.
- Folate + 2 H+ + 2 NADH -> 2 NAD+ + 5,6,7,8-Tetrahydrofolate in the cytosol. 5,6,7,8-Tetrahydrofolate:NAD+ oxidoreductase (EC 1.5.1.3), encoded by PHATRDRAFT_1690 or PHATRDRAFT_2087.
- Folate + 2 H+ + 2 NADPH -> 2 NADP+ + 5,6,7,8-Tetrahydrofolate in the cytosol. 5,6,7,8-Tetrahydrofolate:NADP+ oxidoreductase (EC 1.5.1.3), encoded by PHATRDRAFT_1690 or PHATRDRAFT_2087.
- Folate + H+ + NADPH -> 7,8-Dihydrofolate + NADP+ in the cytosol. Folate reductase (EC 1.5.1.3), encoded by PHATRDRAFT_1690 or PHATRDRAFT_2087.
- Chorismate + L-Glutamine -> 4-amino-4-deoxychorismate + L-Glutamate in the cytosol. 4-amino-4-deoxychorismate synthase (EC 2.6.1.85), encoded by PHATRDRAFT_draft1682 or PHATRDRAFT_bd592 [Phatr3_EG02343].
- 4-amino-4-deoxychorismate -> 4-Aminobenzoate + H+ + Pyruvate in the cytosol. 4-aminobenzoate synthase (EC 4.1.3.38), encoded by PHATRDRAFT_50806.
- 4-Aminobenzoate + 6-hydroxymethyl-dihydropterin pyrophosphate -> Dihydropteroate + Diphosphate in the cytosol. Dihydropteroate synthase (EC 2.5.1.15), encoded by PHATRDRAFT_12107 [Phatr3_EG02044].
- ATP + Dihydropteroate + L-Glutamate -> ADP + 7,8-Dihydrofolate + H+ + Phosphate in the cytosol. Dihydrofolate synthase (EC 6.3.2.12, 6.3.2.17), encoded by PHATRDRAFT_48414.
- 5,10-Methylenetetrahydrofolate + NADP+ -> 5,10-Methenyltetrahydrofolate + NADPH in the cytosol. Methylenetetrahydrofolate dehydrogenase (NADP) (EC 1.5.1.5), encoded by PHATRDRAFT_23623 [Phatr3_EG02584].
- GTP + H2O -> 2-Amino-4-hydroxy-6-(erythro-1,2,3-trihydroxypropyl)dihydropteridine triphosphate + Formate + H+ in the cytosol. GTP cyclohydrolase I (EC 3.5.4.16), encoded by PHATRDRAFT_21868.
- 2-Amino-4-hydroxy-6-(erythro-1,2,3-trihydroxypropyl)dihydropteridine triphosphate <-> 6-Pyruvoyl-5,6,7,8-tetrahydropterin + Inorganic triphosphate in the cytosol. 6-pyruvoyltetrahydropterin synthase (EC 4.2.3.12), encoded by PHATRDRAFT_50741.
- 6-Pyruvoyl-5,6,7,8-tetrahydropterin + 2 H+ + 2 NADPH <-> 2 NADP+ + Tetrahydrobiopterin in the cytosol. Sepiapterin reductase (EC 1.1.1.153), encoded by PHATRDRAFT_45294.
- 2-Amino-4-hydroxy-6-(erythro-1,2,3-trihydroxypropyl)dihydropteridine triphosphate + H2O -> 6-hydroxymethyl dihydropterin + Acetate + H+ + Inorganic triphosphate in the cytosol. 6-hydroxymethyl-7,8-dihydropterin synthase, encoded by PHATRDRAFT_50741.
- 6-hydroxymethyl dihydropterin + ATP -> 6-hydroxymethyl-dihydropterin pyrophosphate + AMP + H+ in the cytosol. 6-hydroxymethyl-dihydropterin pyrophosphokinase (EC 2.7.6.3), encoded by PHATRDRAFT_12107 [Phatr3_EG02044].
- 6,7-Dihydrobiopterin + H+ + NADPH <-> NADP+ + Tetrahydrobiopterin in the mitochondria. 5,6,7,8-tetrahydrobiopterin:NADP+ oxidoreductase, encoded by PHATRDRAFT_21181.
- 5-Formyltetrahydrofolate + ATP -> ADP + 5,10-Methenyltetrahydrofolate + Phosphate in the cytosol. 5 formethyltetrahydrofolate cyclo ligase (EC 6.3.3.2), encoded by PHATRDRAFT_32823.
- 5,10-Methylenetetrahydrofolate + NAD+ -> 5,10-Methenyltetrahydrofolate + NADH in the cytosol. Methylenetetrahydrofolate dehydrogenase  NAD (EC 1.5.1.15), encoded by Phatr3_EG02247.
- 5,10-Methylenetetrahydrofolate + NAD+ -> 5,10-Methenyltetrahydrofolate + NADH in the mitochondria. Methylenetetrahydrofolate dehydrogenase (NAD), mitochondrial (EC 1.5.1.15), encoded by PHATRDRAFT_28181.
- H2O + 5,10-Methenyltetrahydrofolate -> 5-Formyltetrahydrofolate + H+ in the mitochondria. Tetrahydrofolate aminomethyltransferase  mitochondrial (EC 2.1.2.10), encoded by PHATRDRAFT_draft521.